Regulator: SPN1
Species: Saccharomyces cerevisiae S288C
Database: Saccharomyces Genome Database
Regulator gene: YPR133C, transcription factor SPN1

Targets (122):
- YAL067W-A, uncharacterized protein: chromatin immunoprecipitation-chip, cellular response to heat
- SEF1 (YBL066C), Sef1p: chromatin immunoprecipitation-chip, cellular response to heat
- PAU9 (YBL108C-A), seripauperin PAU9: chromatin immunoprecipitation-chip, cellular response to heat
- RFS1 (YBR052C), flavodoxin-like fold family protein: chromatin immunoprecipitation-chip, cellular response to heat
- YBR071W, uncharacterized protein: chromatin immunoprecipitation-chip, cellular response to heat
- HSP26 (YBR072W), chaperone protein HSP26: chromatin immunoprecipitation-chip, cellular response to heat
- RDH54 (YBR073W), DNA-dependent ATPase RDH54: chromatin immunoprecipitation-chip, cellular response to heat
- YSW1 (YBR148W), Ysw1p: chromatin immunoprecipitation-chip, cellular response to heat
- ROT2 (YBR229C), glucan 1,3-alpha-glucosidase ROT2: chromatin immunoprecipitation-chip, cellular response to heat
- COS2 (YBR302C), Cos2p: chromatin immunoprecipitation-chip, cellular response to heat
- KCC4 (YCL024W), serine/threonine protein kinase: chromatin immunoprecipitation-chip, cellular response to heat
- GID7 (YCL039W), glucose-induced degradation complex subunit GID7: chromatin immunoprecipitation-chip, cellular response to heat
- YCL042W, uncharacterized protein: chromatin immunoprecipitation-chip, cellular response to heat
- TVS1 (YCR061W), Tvs1p: chromatin immunoprecipitation-chip, cellular response to heat
- PAU3 (YCR104W), seripauperin PAU3: chromatin immunoprecipitation-chip, cellular response to heat
- YCR108C, uncharacterized protein: chromatin immunoprecipitation-chip, cellular response to heat
- RPT2 (YDL007W), proteasome regulatory particle base subunit RPT2: chromatin immunoprecipitation-chip, cellular response to heat
- NDE2 (YDL085W), NADH-ubiquinone reductase (H(+)-translocating) NDE2: chromatin immunoprecipitation-chip, cellular response to heat
- RPP1B (YDL130W), ribosomal protein P1 RPP1B: chromatin immunoprecipitation-chip, cellular response to heat
- AIT1 (YDL180W), Ait1p: chromatin immunoprecipitation-chip, cellular response to heat
- HBT1 (YDL223C), Hbt1p: chromatin immunoprecipitation-chip, cellular response to heat
- PHO13 (YDL236W), 4-nitrophenylphosphatase: chromatin immunoprecipitation-chip, cellular response to heat
- TPS2 (YDR074W), trehalose-phosphatase TPS2: chromatin immunoprecipitation-chip, cellular response to heat
- CPR1 (YDR155C), peptidylprolyl isomerase CPR1: chromatin immunoprecipitation-chip, cellular response to heat
- RPA14 (YDR156W), DNA-directed RNA polymerase I subunit RPA14: chromatin immunoprecipitation-chip, cellular response to heat
- HSP42 (YDR171W), heat shock protein HSP42: chromatin immunoprecipitation-chip, cellular response to heat
- SUP35 (YDR172W), translation termination factor GTPase eRF3: chromatin immunoprecipitation-chip, cellular response to heat
- RKM4 (YDR257C), ribosomal lysine N-methyltransferase: chromatin immunoprecipitation-chip, cellular response to heat
- YRA1 (YDR381W), RNA-binding protein YRA1: chromatin immunoprecipitation-chip, cellular response to heat
- ADA2 (YDR448W), chromatin-binding transcription regulator ADA2: chromatin immunoprecipitation-chip, cellular response to heat
- ZRG8 (YER033C), Zrg8p: chromatin immunoprecipitation-chip, cellular response to heat
- CEM1 (YER061C), fatty acid synthase CEM1: chromatin immunoprecipitation-chip, cellular response to heat
- MOT2 (YER068W), CCR4-NOT core ubiquitin-protein ligase subunit MOT2: chromatin immunoprecipitation-chip, cellular response to heat
- AIM9 (YER080W), Aim9p: chromatin immunoprecipitation-chip, cellular response to heat
- RTT105 (YER104W), Rtt105p: chromatin immunoprecipitation-chip, cellular response to heat
- GNA1 (YFL017C), glucosamine 6-phosphate N-acetyltransferase: chromatin immunoprecipitation-chip, cellular response to heat
- PAU5 (YFL020C), seripauperin PAU5: chromatin immunoprecipitation-chip, cellular response to heat
- STE2 (YFL026W), alpha-factor pheromone receptor STE2: chromatin immunoprecipitation-chip, cellular response to heat
- GYP8 (YFL027C), GTPase-activating protein GYP8: chromatin immunoprecipitation-chip, cellular response to heat
- COS4 (YFL062W), Cos4p: chromatin immunoprecipitation-chip, cellular response to heat
- YFR006W, putative Xaa-Pro dipeptidase: chromatin immunoprecipitation-chip, cellular response to heat
- HXK1 (YFR053C), hexokinase 1: chromatin immunoprecipitation-chip, cellular response to heat
- YFR057W, uncharacterized protein: chromatin immunoprecipitation-chip, cellular response to heat
- OCH1 (YGL038C), initiation-specific alpha-1,6-mannosyltransferase: chromatin immunoprecipitation-chip, cellular response to heat
- STR3 (YGL184C), cystathionine beta-lyase STR3: chromatin immunoprecipitation-chip, cellular response to heat
- YGL258W-A, uncharacterized protein: chromatin immunoprecipitation-chip, cellular response to heat
- YGL262W, uncharacterized protein: chromatin immunoprecipitation-chip, cellular response to heat
- COS12 (YGL263W), Cos12p: chromatin immunoprecipitation-chip, cellular response to heat
- MSP1 (YGR028W), protein-degrading AAA family ATPase MSP1: chromatin immunoprecipitation-chip, cellular response to heat
- YGR054W, translation initiation factor 2A: chromatin immunoprecipitation-chip, cellular response to heat
- NSR1 (YGR159C), Nsr1p: chromatin immunoprecipitation-chip, cellular response to heat
- SLI1 (YGR212W), N-acetyltransferase: chromatin immunoprecipitation-chip, cellular response to heat
- RPS0A (YGR214W), 40S ribosomal protein uS2 RPS0A: chromatin immunoprecipitation-chip, cellular response to heat
- RIE1 (YGR250C), Rie1p: chromatin immunoprecipitation-chip, cellular response to heat
- COQ6 (YGR255C), putative N,N-dimethylaniline monooxygenase COQ6: chromatin immunoprecipitation-chip, cellular response to heat
- PXR1 (YGR280C), telomerase inhibitor: chromatin immunoprecipitation-chip, cellular response to heat
- PAU13 (YHL046C), seripauperin PAU13: chromatin immunoprecipitation-chip, cellular response to heat
- YHL048C-A, uncharacterized protein: chromatin immunoprecipitation-chip, cellular response to heat
- RPF1 (YHR088W), rRNA-binding ribosome biosynthesis protein RPF1: chromatin immunoprecipitation-chip, cellular response to heat
- YPT35 (YHR105W), Ypt35p: chromatin immunoprecipitation-chip, cellular response to heat
- HOS4 (YIL112W), Hos4p: chromatin immunoprecipitation-chip, cellular response to heat
- HIS5 (YIL116W), histidinol-phosphate transaminase: chromatin immunoprecipitation-chip, cellular response to heat
- DAL1 (YIR027C), allantoinase: chromatin immunoprecipitation-chip, cellular response to heat
- PAU15 (YIR041W), seripauperin PAU15: chromatin immunoprecipitation-chip, cellular response to heat
- ARG3 (YJL088W), ornithine carbamoyltransferase: chromatin immunoprecipitation-chip, cellular response to heat
- GCD14 (YJL125C), tRNA 1-methyladenosine methyltransferase subunit GCD14: chromatin immunoprecipitation-chip, cellular response to heat
- DPI8 (YJL133C-A), Dpi8p: chromatin immunoprecipitation-chip, cellular response to heat
- PEX2 (YJL210W), ubiquitin-protein ligase peroxin 2: chromatin immunoprecipitation-chip, cellular response to heat
- OPT1 (YJL212C), oligopeptide transporter OPT1: chromatin immunoprecipitation-chip, cellular response to heat
- YJR079W, uncharacterized protein: chromatin immunoprecipitation-chip, cellular response to heat
- THI11 (YJR156C), 4-amino-5-hydroxymethyl-2-methylpyrimidine phosphate synthase: chromatin immunoprecipitation-chip, cellular response to heat
- COS5 (YJR161C), Cos5p: chromatin immunoprecipitation-chip, cellular response to heat
- UGP1 (YKL035W), UTP glucose-1-phosphate uridylyltransferase: chromatin immunoprecipitation-chip, cellular response to heat
- AVT3 (YKL146W), Avt3p: chromatin immunoprecipitation-chip, cellular response to heat
- PAU16 (YKL224C), seripauperin PAU16: chromatin immunoprecipitation-chip, cellular response to heat
- SPO14 (YKR031C), phospholipase D: chromatin immunoprecipitation-chip, cellular response to heat
- DID2 (YKR035W-A), Did2p: chromatin immunoprecipitation-chip, cellular response to heat
- YEH1 (YLL012W), sterol esterase: chromatin immunoprecipitation-chip, cellular response to heat
- VPS13 (YLL040C), membrane morphogenesis protein VPS13: chromatin immunoprecipitation-chip, cellular response to heat
- UBR2 (YLR024C), putative ubiquitin-protein ligase UBR2: chromatin immunoprecipitation-chip, cellular response to heat
- EMP46 (YLR080W), Emp46p: chromatin immunoprecipitation-chip, cellular response to heat
- TAR1 (YLR154W-C), Tar1p: chromatin immunoprecipitation-chip, cellular response to heat
- RRT15 (YLR162W-A), Rrt15p: chromatin immunoprecipitation-chip, cellular response to heat
- RFX1 (YLR176C), Rfx1p: chromatin immunoprecipitation-chip, cellular response to heat
- CDC123 (YLR215C), cell proliferation protein CDC123: chromatin immunoprecipitation-chip, cellular response to heat
- MSC3 (YLR219W), Msc3p: chromatin immunoprecipitation-chip, cellular response to heat
- HSP60 (YLR259C), chaperone ATPase HSP60: chromatin immunoprecipitation-chip, cellular response to heat
- LCB5 (YLR260W), sphinganine kinase LCB5: chromatin immunoprecipitation-chip, cellular response to heat
- PAU4 (YLR461W), seripauperin PAU4: chromatin immunoprecipitation-chip, cellular response to heat
- SUR7 (YML052W), Sur7p: chromatin immunoprecipitation-chip, cellular response to heat
- YML053C, uncharacterized protein: chromatin immunoprecipitation-chip, cellular response to heat
- TSL1 (YML100W), trehalose 6-phosphate synthase/phosphatase complex subunit: chromatin immunoprecipitation-chip, cellular response to heat
- YMR085W, uncharacterized protein: chromatin immunoprecipitation-chip, cellular response to heat
- YPK2 (YMR104C), putative protein kinase YPK2: chromatin immunoprecipitation-chip, cellular response to heat
- PAI3 (YMR174C), Pai3p: chromatin immunoprecipitation-chip, cellular response to heat
- YMR247W-A, uncharacterized protein: chromatin immunoprecipitation-chip, cellular response to heat
- GAD1 (YMR250W), glutamate decarboxylase GAD1: chromatin immunoprecipitation-chip, cellular response to heat
- GTO3 (YMR251W), omega-class glutathione transferase: chromatin immunoprecipitation-chip, cellular response to heat
- ERR3 (YMR323W), phosphopyruvate hydratase ERR3: chromatin immunoprecipitation-chip, cellular response to heat
- ASI3 (YNL008C), putative ubiquitin-protein ligase ASI3: chromatin immunoprecipitation-chip, cellular response to heat
- MKS1 (YNL076W), Mks1p: chromatin immunoprecipitation-chip, cellular response to heat
- NST1 (YNL091W), Nst1p: chromatin immunoprecipitation-chip, cellular response to heat
- YNL092W, S-adenosylmethionine-dependent methyltransferase: chromatin immunoprecipitation-chip, cellular response to heat
- YNL195C, uncharacterized protein: chromatin immunoprecipitation-chip, cellular response to heat
- THI12 (YNL332W), 4-amino-5-hydroxymethyl-2-methylpyrimidine phosphate synthase: chromatin immunoprecipitation-chip, cellular response to heat
- SMM1 (YNR015W), tRNA-dihydrouridine(20) synthase (NAD(+)): chromatin immunoprecipitation-chip, cellular response to heat
- LDS2 (YOL047C), Lds2p: chromatin immunoprecipitation-chip, cellular response to heat
- DCP1 (YOL149W), Dcp1p: chromatin immunoprecipitation-chip, cellular response to heat
- YOL166W-A, uncharacterized protein: chromatin immunoprecipitation-chip, cellular response to heat
- MCO10 (YOR020W-A), Mco10p: chromatin immunoprecipitation-chip, cellular response to heat
- SGO1 (YOR073W), Sgo1p: chromatin immunoprecipitation-chip, cellular response to heat
- CRC1 (YOR100C), carnitine:acyl carnitine antiporter: chromatin immunoprecipitation-chip, cellular response to heat
- NFI1 (YOR156C), SUMO ligase NFI1: chromatin immunoprecipitation-chip, cellular response to heat
- MED4 (YOR174W), Med4p: chromatin immunoprecipitation-chip, cellular response to heat
- YOR268C, uncharacterized protein: chromatin immunoprecipitation-chip, cellular response to heat
- ERR1 (YOR393W), phosphopyruvate hydratase ERR1: chromatin immunoprecipitation-chip, cellular response to heat
- CTF19 (YPL018W), Ctf19p: chromatin immunoprecipitation-chip, cellular response to heat
- OAZ1 (YPL052W), Oaz1p: chromatin immunoprecipitation-chip, cellular response to heat
- PXA1 (YPL147W), ATP-binding cassette long-chain fatty acid transporter PXA1: chromatin immunoprecipitation-chip, cellular response to heat
- PAU22 (YPL282C), seripauperin PAU22: chromatin immunoprecipitation-chip, cellular response to heat
- CCL1 (YPR025C), TFIIH complex kinase subunit CCL1: chromatin immunoprecipitation-chip, cellular response to heat
- YPR148C, uncharacterized protein: chromatin immunoprecipitation-chip, cellular response to heat
